Stimulation ot T cell receptor signaling by CD28 following binding to CD86 (Human).
Organism: Homo sapiens
Type: Gene Ontology causal activity model
Gene products: CD247, CD28, CD3D, CD3E, CD3G, CD4, CD86, LCK, TRAC, TRB, ZAP70

Activities in causal order:
1. receptor ligand activity, enabled by CD86 [direct assay: PMID 12196291]
   input: CD28 [PMID 12196291]
   occurs in: plasma membrane (part of professional antigen presenting cell) [PMID 7694363]
   part of: positive regulation of T cell receptor signaling pathway [PMID 12196291]
   directly positively regulates (+) step 2 (CD28 transmembrane signaling receptor activity) [direct assay: PMID 12196291]

2. transmembrane signaling receptor activity, enabled by CD28 [direct assay: PMID 12196291]
   input: T cell receptor complex [PMID 12196291]
   occurs in: plasma membrane (part of CD4-positive, alpha-beta T cell) [PMID 35397202]
   part of: positive regulation of T cell receptor signaling pathway [PMID 12196291, PMID 1650475]
   directly positively regulates (+) step 4 (alpha-beta T cell receptor complex MHC class II receptor activity) [direct assay: PMID 12196291]

3. peptide antigen binding, enabled by MHC class II protein complex [direct assay: PMID 21502329]
   occurs in: plasma membrane (part of professional antigen presenting cell) [PMID 18305173]
   part of: antigen processing and presentation of exogenous peptide antigen via MHC class II [PMID 32341563]
   directly positively regulates (+) step 4 (alpha-beta T cell receptor complex MHC class II receptor activity) [direct assay: PMID 21502329]

4. MHC class II receptor activity, enabled by alpha-beta T cell receptor complex (made of CD247, CD3D, CD3E, CD3G, TRAC, TRB) [direct assay: PMID 1323144]
   occurs in: plasma membrane (part of T cell) [PMID 11390434]
   part of: T cell receptor signaling pathway [PMID 1323144]
   directly positively regulates (+) step 5 (CD4 coreceptor activity) [direct assay: PMID 1323144]

5. coreceptor activity, enabled by CD4 [direct assay: PMID 2823150]
   input: LCK [PMID 12517957]
   occurs in: plasma membrane (part of CD4-positive, alpha-beta T cell) [PMID 19333378, PMID 2823150]
   part of: T cell receptor signaling pathway [PMID 2823150]
   directly positively regulates (+) step 10 (LCK protein tyrosine kinase activity) [direct assay: PMID 2823150]; step 9 (LCK protein tyrosine kinase activity) [direct assay: PMID 2823150]; step 7 (LCK protein tyrosine kinase activity) [direct assay: PMID 2823150]; step 6 (LCK protein tyrosine kinase activity) [direct assay: PMID 2823150]

6. protein tyrosine kinase activity, enabled by LCK [direct assay: PMID 2470098]
   input: CD3G [PMID 2470098]
   occurs in: plasma membrane (part of CD4-positive, alpha-beta T cell) [PMID 12218089]
   part of: T cell receptor signaling pathway [PMID 2470098]

7. protein tyrosine kinase activity, enabled by LCK [direct assay: PMID 2470098]
   input: CD247 [PMID 2470098]
   occurs in: plasma membrane (part of CD4-positive, alpha-beta T cell) [PMID 12218089]
   part of: T cell receptor signaling pathway [PMID 2470098]
   directly positively regulates (+) step 8 (CD247 protein-macromolecule adaptor activity) [direct assay: PMID 2470098]

8. protein-macromolecule adaptor activity, enabled by CD247 [direct assay: PMID 7509083]
   input: ZAP70 [PMID 7509083]
   occurs in: plasma membrane (part of CD4-positive, alpha-beta T cell) [PMID 2532305]
   part of: T cell receptor signaling pathway [PMID 7509083]
   directly positively regulates (+) step 12 (ZAP70 non-membrane spanning protein tyrosine kinase activity) [direct assay: PMID 7509083]

9. protein tyrosine kinase activity, enabled by LCK [direct assay: PMID 2470098]
   input: CD3D [PMID 2470098]
   occurs in: plasma membrane (part of CD4-positive, alpha-beta T cell) [PMID 12218089]
   part of: T cell receptor signaling pathway [PMID 2470098]

10. protein tyrosine kinase activity, enabled by LCK [direct assay: PMID 2470098]
   input: CD3E [PMID 2470098]
   occurs in: plasma membrane (part of CD4-positive, alpha-beta T cell) [PMID 12218089]
   part of: T cell receptor signaling pathway [PMID 2470098]
   directly positively regulates (+) step 11 (CD3E protein-macromolecule adaptor activity) [direct assay: PMID 2470098]

11. protein-macromolecule adaptor activity, enabled by CD3E [direct assay: PMID 40592325]
   input: ZAP70 [PMID 40592325]
   occurs in: plasma membrane (part of CD4-positive, alpha-beta T cell) [PMID 38614099]
   part of: T cell receptor signaling pathway [PMID 11368773, PMID 38614099]
   directly positively regulates (+) step 12 (ZAP70 non-membrane spanning protein tyrosine kinase activity) [sequence similarity: GO_REF:0000024]

12. non-membrane spanning protein tyrosine kinase activity, enabled by ZAP70 [direct assay: PMID 12447358]
   occurs in: plasma membrane (part of CD4-positive, alpha-beta T cell) [PMID 9813084]
   part of: T cell receptor signaling pathway [PMID 11368773, PMID 25907557]